Relations of Homo sapiens ZNF518B in Comparative Toxicogenomics Database, through Pathway Commons
Gene-to-gene relations here were derived automatically, often by joining two papers through a shared chemical. They need not mean that one gene acts on the other.

ZNF518B has its expression controlled by NOG [PMID 27188386]; PPARA [PMID 19710929].
ZNF518B is affected by 17beta-hydroxy-5alpha-androstan-3-one [PMID 29581250]; Lactic Acid [PMID 30851411]; aristolochic acid A [PMID 33212167]; avobenzone [PMID 31016361]; benzo[a]pyrene [PMID 27901495]; dorsomorphin [PMID 27188386]; doxorubicin [PMID 29803840]; folic acid [PMID 21867686]; formaldehyde [PMID 20655997]; ketoconazole [PMID 36621641]; methylmercury chloride [PMID 28001369]; nickel sulfate [PMID 22714537]; phenylmercury acetate [PMID 26272509, 27188386]; pirinixic acid [PMID 19710929]; potassium chromate [PMID 22714537]; sodium arsenite [PMID 22714537, 28589171]; temozolomide [PMID 31758290]; trichostatin A [PMID 24935251, 26272509, 27188386]; valproic acid [PMID 23179753, 24935251, 25979313, 26272509, 27188386, 28001369 and 1 more].